MNXR112858: R09434

Reaction: 5-(3-Pyridyl)-2-hydroxytetrahydrofuran + N-nitrosomethanamine = 1-(Methylnitrosoamino)-4-(3-pyridinyl)-1,4-butanediol
Mass and charge balanced.
Compounds:
- 5-(3-Pyridyl)-2-hydroxytetrahydrofuran (MNXM10286; chebi:82572), C9H11NO2, charge 0, SMILES OC1CCC(C2=CC=CN=C2)O1
- N-nitrosomethanamine (MNXM12406; chebi:82565), CH4N2O, charge 0, SMILES [H]N(N=O)C([H])([H])[H]
- 1-(Methylnitrosoamino)-4-(3-pyridinyl)-1,4-butanediol (MNXM9556; chebi:82571), C10H15N3O3, charge 0, SMILES CN(N=O)C(O)CCC(O)C1=CN=CC=C1

The same reaction in each source database:
- KEGG R09434: 1-(Methylnitrosoamino)-4-(3-pyridinyl)-1,4-butanediol <=> 5-(3-Pyridyl)-2-hydroxytetrahydrofuran + N-Nitrosomethanamine
- ModelSEED rxn16271 (R09434): 1-(Methylnitrosoamino)-4-(3-pyridinyl)-1,4-butanediol = N-nitrosomethanamine + 5-(3-Pyridyl)-2-hydroxytetrahydrofuran
- VMH HMR_7073: 1-(Methylnitrosoamino)-4-(3-Pyridinyl)-1,4-Butanediol => N-Nitrosomethanamine + 5-(3-Pyridyl)-2-Hydroxytetrahydrofuran
